Left side:
- a neolactoside nLc4Cer(d18:1(4E)) [β-D-galactosyl-(1→4)-N-acetyl-β-D-glucosaminyl-(1→3)-β-D-galactosyl-(1→4)-β-D-glucosylceramide]: CHEBI:17006; formula C45H79N2O23R, charge 0; SMILES [1*]C(=O)N[C@@H](CO[C@@H]1O[C@H](CO)[C@@H](O[C@@H]2O[C@H](CO)[C@H](O)[C@H](O[C@@H]3O[C@H](CO)[C@@H](O[C@@H]4O[C@H](CO)[C@H](O)[C@H](O)[C@H]4O)[C@H](O)[C@H]3NC(C)=O)[C@H]2O)[C@H](O)[C@H]1O)[C@H](O)/C=C/CCCCCCCCCCCCC
- GDP-beta-L-fucose [GDP-β-L-fucose(2−)]: CHEBI:57273; formula C16H23N5O15P2, charge -2; SMILES C[C@@H]1O[C@H](OP(=O)([O-])OP(=O)([O-])OC[C@H]2O[C@@H](n3cnc4c(=O)[nH]c(N)nc43)[C@H](O)[C@@H]2O)[C@@H](O)[C@H](O)[C@@H]1O
Right side:
- a neolactoside IV(2)-alpha-Fuc-nLc4Cer(d18:1(4E)) [α-L-Fuc-(1→2)-β-D-Gal-(1→4)-β-D-GlcNAc-(1→3)-β-D-Gal-(1→4)-β-D-Glc-(1→1')-Cer]: CHEBI:28691; formula C51H89N2O27R, charge 0; SMILES *C(=O)N[C@@H](CO[C@@H]1O[C@H](CO)[C@@H](O[C@@H]2O[C@H](CO)[C@H](O)[C@H](O[C@@H]3O[C@H](CO)[C@@H](O[C@@H]4O[C@H](CO)[C@H](O)[C@H](O)[C@H]4O[C@@H]4O[C@@H](C)[C@@H](O)[C@@H](O)[C@@H]4O)[C@H](O)[C@H]3NC(C)=O)[C@H]2O)[C@H](O)[C@H]1O)[C@H](O)/C=C/CCCCCCCCCCCCC
- GDP [GDP(3−)]: CHEBI:58189; formula C10H12N5O11P2, charge -3; SMILES Nc1nc2c(ncn2[C@@H]2O[C@H](COP(=O)([O-])OP(=O)([O-])[O-])[C@@H](O)[C@H]2O)c(=O)[nH]1
- H(+) [hydron]: CHEBI:15378; formula H, charge 1; SMILES [H+]
Reaction SMILES (left to right): [1*]C(=O)N[C@@H](CO[C@@H]1O[C@H](CO)[C@@H](O[C@@H]2O[C@H](CO)[C@H](O)[C@H](O[C@@H]3O[C@H](CO)[C@@H](O[C@@H]4O[C@H](CO)[C@H](O)[C@H](O)[C@H]4O)[C@H](O)[C@H]3NC(C)=O)[C@H]2O)[C@H](O)[C@H]1O)[C@H](O)/C=C/CCCCCCCCCCCCC.C[C@@H]1O[C@H](OP(=O)([O-])OP(=O)([O-])OC[C@H]2O[C@@H](N3/C=N\C4=C3N=C(N)NC4=O)[C@H](O)[C@@H]2O)[C@@H](O)[C@H](O)[C@@H]1O>>*C(=O)N[C@@H](CO[C@@H]1O[C@H](CO)[C@@H](O[C@@H]2O[C@H](CO)[C@H](O)[C@H](O[C@@H]3O[C@H](CO)[C@@H](O[C@@H]4O[C@H](CO)[C@H](O)[C@H](O)[C@H]4O[C@@H]4O[C@@H](C)[C@@H](O)[C@@H](O)[C@@H]4O)[C@H](O)[C@H]3NC(C)=O)[C@H]2O)[C@H](O)[C@H]1O)[C@H](O)/C=C/CCCCCCCCCCCCC.NC1=NC2=C(N=CN2[C@@H]2O[C@H](COP(=O)([O-])OP(=O)([O-])[O-])[C@@H](O)[C@H]2O)C(=O)N1.[H+]
Status: approved, chemically balanced.

Enzymes curated in Swiss-Prot (31 proteins, 23 organisms):
- Mus musculus (Mouse): Fut1, Galactoside alpha-(1,2)-fucosyltransferase 1 (O09160; physiological direction left-to-right; experimental; PMID:14967068); Fut2, Galactoside alpha-(1,2)-fucosyltransferase 2 (Q9JL27; physiological direction left-to-right; experimental; PMID:11368156, PMID:14967068)
- Alouatta belzebul (Red-handed howler monkey): FUT1, Galactoside alpha-(1,2)-fucosyltransferase 1 (Q866E1; physiological direction left-to-right; by similarity)
- Alouatta caraya (Black howler monkey): FUT1, Galactoside alpha-(1,2)-fucosyltransferase 1 (Q866E4; physiological direction left-to-right; by similarity)
- Aotus azarae (Azara's night monkey) (Simia azarae): FUT1, Galactoside alpha-(1,2)-fucosyltransferase 1 (Q866E6; physiological direction left-to-right; by similarity)
- Aotus nancymaae (Ma's night monkey): FUT1, Galactoside alpha-(1,2)-fucosyltransferase 1 (Q866E7; physiological direction left-to-right; by similarity)
- Ateles belzebuth (White-bellied spider monkey): FUT1, Galactoside alpha-(1,2)-fucosyltransferase 1 (Q866C7; physiological direction left-to-right; by similarity)
- Bos taurus (Bovine): FUT1, Galactoside alpha-(1,2)-fucosyltransferase 1 (F6Q1T7; physiological direction left-to-right; by similarity); FUT2, Galactoside alpha-(1,2)-fucosyltransferase 2 (Q28113; physiological direction left-to-right; by similarity)
- Gorilla gorilla gorilla (Western lowland gorilla): FUT2, Galactoside alpha-(1,2)-fucosyltransferase 2 (O77486; physiological direction left-to-right; by similarity); FUT1, Galactoside alpha-(1,2)-fucosyltransferase 1 (Q9TUD4; physiological direction left-to-right; by similarity)
- Homo sapiens (Human): FUT1, Galactoside alpha-(1,2)-fucosyltransferase 1 (P19526; physiological direction left-to-right; by similarity); FUT2, Galactoside alpha-(1,2)-fucosyltransferase 2 (Q10981; physiological direction left-to-right; by similarity)
- Hylobates lar (Lar gibbon) (White-handed gibbon): FUT2, Galactoside alpha-(1,2)-fucosyltransferase 2 (Q9TTC7; physiological direction left-to-right; by similarity)
- Lagothrix lagotricha (Brown woolly monkey) (Humboldt's woolly monkey): FUT1, Galactoside alpha-(1,2)-fucosyltransferase 1 (Q866C9; physiological direction left-to-right; by similarity)
- Leontocebus fuscicollis (Brown-mantled tamarin) (Saguinus fuscicollis): FUT1, Galactoside alpha-(1,2)-fucosyltransferase 1 (Q866D2; physiological direction left-to-right; by similarity)
- Leontopithecus chrysomelas (Golden-headed lion tamarin) (Midas chrysomelas): FUT1, Galactoside alpha-(1,2)-fucosyltransferase 1 (Q866D6; physiological direction left-to-right; by similarity)
- Mico humeralifer (Black and white tassel-ear marmoset) (Callithrix humeralifera): FUT1, Galactoside alpha-(1,2)-fucosyltransferase 1 (Q866D9; physiological direction left-to-right; by similarity)
- Oryctolagus cuniculus (Rabbit): FUT1, Galactoside alpha-(1,2)-fucosyltransferase 1 (Q10979; physiological direction left-to-right; by similarity); FUT2, Galactoside alpha-(1,2)-fucosyltransferase 2 (Q10983; physiological direction left-to-right; by similarity)
- Pan troglodytes (Chimpanzee): FUT2, Galactoside alpha-(1,2)-fucosyltransferase 2 (O77485; physiological direction left-to-right; by similarity); FUT1, Galactoside alpha-(1,2)-fucosyltransferase 1 (Q9TUD6; physiological direction left-to-right; by similarity)
- Plecturocebus brunneus (Brown titi monkey) (Callicebus brunneus): FUT1, Galactoside alpha-(1,2)-fucosyltransferase 1 (Q866C5; physiological direction left-to-right; by similarity)
- Pongo pygmaeus (Bornean orangutan): FUT2, Galactoside alpha-(1,2)-fucosyltransferase 2 (O77487; physiological direction left-to-right; by similarity)
- Rattus norvegicus (Rat): Fut1, Galactoside alpha-(1,2)-fucosyltransferase 1 (Q10980; physiological direction left-to-right; by similarity); Fut2, Galactoside alpha-(1,2)-fucosyltransferase 2 (Q10984; physiological direction left-to-right; by similarity)
- Saimiri boliviensis boliviensis (Bolivian squirrel monkey): FUT1, Galactoside alpha-(1,2)-fucosyltransferase 1 (Q866F0; physiological direction left-to-right; by similarity)
- Saimiri sciureus (Common squirrel monkey): FUT1, Galactoside alpha-(1,2)-fucosyltransferase 1 (Q866F1; physiological direction left-to-right; by similarity)
- Sapajus apella (Brown-capped capuchin) (Cebus apella): FUT1, Galactoside alpha-(1,2)-fucosyltransferase 1 (Q866E8; physiological direction left-to-right; by similarity)
- Sus scrofa (Pig): FUT2, Galactoside alpha-(1,2)-fucosyltransferase 2 (Q10982; physiological direction left-to-right; by similarity); FUT1, Galactoside alpha-(1,2)-fucosyltransferase 1 (Q29043; physiological direction left-to-right; by similarity)

Literature: PMID:11368156, PMID:14967068

These participants make up RHEA:48304: a neolactoside nLc4Cer(d18:1(4E)) + GDP-beta-L-fucose = a neolactoside IV(2)-alpha-Fuc-nLc4Cer(d18:1(4E)) + GDP + H(+)
Specific form of: a neolactoside nLc4Cer + GDP-beta-L-fucose = a neolactoside IV(2)-alpha-Fuc-nLc4Cer + GDP + H(+) (RHEA:48800)
